MNXR199801: reaction in the MetaNetX namespace

Reaction: malonyl-CoA (MNXM1106093) + (8S)-3,7,9,13-tetrahydroxy-8-methylpentadec-4-enoyl-[SpnD polyketide synthase] (MNXM1562614) + 2 H(+) (MNXM1) + NADPH (MNXM738702) = CO2 (MNXM13) + (10S)-10-methyl-3,5,9,11,15-pentahydroxyheptadec-6-enoyl-[SpnD polyketide synthase] (MNXM1562583) + NADP(+) (MNXM5) + CoA (MNXM727276)
Mass and charge balanced.
Compounds:
- malonyl-CoA (MNXM1106093; chebi:57384), C24H33N7O19P3S, charge -5, SMILES CC(C)(COP(=O)([O-])OP(=O)([O-])OC[C@H]1O[C@@H](N2C=NC3=C2N=CN=C3N)[C@H](O)[C@@H]1OP(=O)([O-])[O-])[C@@H](O)C(=O)NCCC(=O)NCCSC(=O)CC(=O)[O-]
- (8S)-3,7,9,13-tetrahydroxy-8-methylpentadec-4-enoyl-[SpnD polyketide synthase] (MNXM1562614; metacycM:3-7-9-13-Tetrahydroxy-8-methylpentadec-4-enoyl-SpnD), C30H53N3O13PS*2, charge -1, SMILES [*]N[C@@H](COP(=O)([O-])OCC(C)(C)[C@@H](O)C(=O)NCCC(=O)NCCSC(=O)CC(O)/C=C/CC(O)[C@@H](C)C(O)CCCC(O)CC)C([*])=O
- H(+) (MNXM1; mnx:PROTON), H, charge 1, SMILES [H+]
- NADPH (MNXM738702; chebi:57783), C21H26N7O17P3, charge -4, SMILES NC(=O)C1=CN([C@@H]2O[C@H](COP(=O)([O-])OP(=O)([O-])OC[C@H]3O[C@@H](N4C=NC5=C4N=CN=C5N)[C@H](OP(=O)([O-])[O-])[C@@H]3O)[C@@H](O)[C@H]2O)C=CC1
- CO2 (MNXM13; chebi:16526), CO2, charge 0, SMILES O=C=O
- (10S)-10-methyl-3,5,9,11,15-pentahydroxyheptadec-6-enoyl-[SpnD polyketide synthase] (MNXM1562583; metacycM:10-methyl-3-5-9-11-15-pentahydroxyheptadec-6-enoyl-SpnD), C32H57N3O14PS*2, charge -1, SMILES [*]N[C@@H](COP(=O)([O-])OCC(C)(C)[C@@H](O)C(=O)NCCC(=O)NCCSC(=O)CC(O)CC(O)/C=C/CC(O)[C@@H](C)C(O)CCCC(O)CC)C([*])=O
- NADP(+) (MNXM5; chebi:58349), C21H25N7O17P3, charge -3, SMILES NC(=O)C1=CC=C[N+]([C@@H]2O[C@H](COP(=O)([O-])OP(=O)([O-])OC[C@H]3O[C@@H](N4C=NC5=C4N=CN=C5N)[C@H](OP(=O)([O-])[O-])[C@@H]3O)[C@@H](O)[C@H]2O)=C1
- CoA (MNXM727276; chebi:57287), C21H32N7O16P3S, charge -4, SMILES CC(C)(COP(=O)([O-])OP(=O)([O-])OC[C@H]1O[C@@H](N2C=NC3=C2N=CN=C3N)[C@H](O)[C@@H]1OP(=O)([O-])[O-])[C@@H](O)C(=O)NCCC(=O)NCCS

The same reaction in each source database:
- MetaCyc RXN-23110: malonyl-CoA + (8S)-3,7,9,13-tetrahydroxy-8-methylpentadec-4-enoyl-[SpnD polyketide synthase] + NADPH + 2 H+ => (10S)-10-methyl-3,5,9,11,15-pentahydroxyheptadec-6-enoyl-[SpnD polyketide synthase] + coenzyme A + CO2 + NADP+
